YfmP regulon
Bacillus licheniformis DSM 13, RegPrecise 3

Biological process: Metal efflux
Regulator family: MerR
Regulator locus tag: BLi00773
Regulog: YfmP - Bacillales
Regulator type: Transcription factor
Regulation mode: repressor
Size: 2 genes in 1 operons
Method: comparative genomics reconstruction; positions are relative to the first gene's start codon

Regulated operons:
- yfmP-yfmO. Site: AACTTAACGTTTACGTAAAAGT at -65 (score 6.8). Genes: yfmP (BLi00773): transcriptional regulator of metal efflux transporter expression, MerR family; yfmO (BLi00774): Metal efflux transporter, MFS_1 family.
